MNXR103847: RE3242

Reaction: 3-oxo-(9Z-octadecenoyl)-CoA (MNXM1101997) + H(+) (MNXM1) + NADPH (MNXM738702) = 3(S)-hydroxy-cis-9-octadecenoyl-CoA (MNXM163175) + NADP(+) (MNXM5)
Mass and charge balanced.
Compounds:
- 3-oxo-(9Z-octadecenoyl)-CoA (MNXM1101997; chebi:87695), C39H62N7O18P3S, charge -4, SMILES CCCCCCCC/C=C\CCCCCC(=O)CC(=O)SCCNC(=O)CCNC(=O)[C@H](O)C(C)(C)COP(=O)([O-])OP(=O)([O-])OC[C@H]1O[C@@H](N2C=NC3=C2N=CN=C3N)[C@H](O)[C@@H]1OP(=O)([O-])[O-]
- H(+) (MNXM1; mnx:PROTON), H, charge 1, SMILES [H+]
- NADPH (MNXM738702; chebi:57783), C21H26N7O17P3, charge -4, SMILES NC(=O)C1=CN([C@@H]2O[C@H](COP(=O)([O-])OP(=O)([O-])OC[C@H]3O[C@@H](N4C=NC5=C4N=CN=C5N)[C@H](OP(=O)([O-])[O-])[C@@H]3O)[C@@H](O)[C@H]2O)C=CC1
- 3(S)-hydroxy-cis-9-octadecenoyl-CoA (MNXM163175; biggM:CE5161), C39H64N7O18P3S, charge -4, SMILES CCCCCCCC/C=C\CCCCCC(O)CC(=O)SCCNC(=O)CCNC(=O)C(O)C(C)(C)COP(=O)([O-])OP(=O)([O-])OCC1O[C@H](N2C=NC3=C2N=CN=C3N)C(O)C1OP(=O)([O-])[O-]
- NADP(+) (MNXM5; chebi:58349), C21H25N7O17P3, charge -3, SMILES NC(=O)C1=CC=C[N+]([C@@H]2O[C@H](COP(=O)([O-])OP(=O)([O-])OC[C@H]3O[C@@H](N4C=NC5=C4N=CN=C5N)[C@H](OP(=O)([O-])[O-])[C@@H]3O)[C@@H](O)[C@H]2O)=C1

The same reaction in each source database:
- BiGG RE3242C (RE3242): Nicotinamide adenine dinucleotide phosphate + 3(S)-hydroxy-cis-9-octadecenoyl-CoA = H+ + Nicotinamide adenine dinucleotide phosphate - reduced + 3-oxo-cis-9-octadecenoyl-CoA
- BiGG RE3242R (RE3242): Nicotinamide adenine dinucleotide phosphate + 3(S)-hydroxy-cis-9-octadecenoyl-CoA = H+ + Nicotinamide adenine dinucleotide phosphate - reduced + 3-oxo-cis-9-octadecenoyl-CoA
